MNXR114634: (R)-alpha-hydroxyglutarate dehydrogenase

Reaction: (R)-2-hydroxyglutarate + NAD(+) = NADH + 2-oxoglutarate + H(+)
Mass and charge balanced.
Compounds:
- (R)-2-hydroxyglutarate (MNXM1094088; chebi:15801), C5H6O5, charge -2, SMILES O=C([O-])CC[C@@H](O)C(=O)[O-]
- NAD(+) (MNXM8; chebi:57540), C21H26N7O14P2, charge -1, SMILES NC(=O)C1=CC=C[N+]([C@@H]2O[C@H](COP(=O)([O-])OP(=O)([O-])OC[C@H]3O[C@@H](N4C=NC5=C4N=CN=C5N)[C@H](O)[C@@H]3O)[C@@H](O)[C@H]2O)=C1
- NADH (MNXM10; chebi:57945), C21H27N7O14P2, charge -2, SMILES NC(=O)C1=CN([C@@H]2O[C@H](COP(=O)([O-])OP(=O)([O-])OC[C@H]3O[C@@H](N4C=NC5=C4N=CN=C5N)[C@H](O)[C@@H]3O)[C@@H](O)[C@H]2O)C=CC1
- 2-oxoglutarate (MNXM1368744; chebi:16810), C5H4O5, charge -2, SMILES O=C([O-])CCC(=O)C(=O)[O-]
- H(+) (MNXM1; mnx:PROTON), H, charge 1, SMILES [H+]
EC numbers: 1.1.1.399 (2-oxoglutarate reductase); 1.1.1.95 (phosphoglycerate dehydrogenase); 1.1.99.2 (L-2-hydroxyglutarate dehydrogenase)

The same reaction in each source database:
- BiGG ARHGDx ((R)-alpha-hydroxyglutarate dehydrogenase): 2-Oxoglutarate + H+ + Nicotinamide adenine dinucleotide - reduced = Nicotinamide adenine dinucleotide + (R)-2-Hydroxyglutarate
- KEGG R11337 ((R)-2-hydroxyglutarate:NAD+ 2-oxidireductase): (R)-2-Hydroxyglutarate + NAD+ <=> 2-Oxoglutarate + NADH + H+
- MetaCyc KETOGLUTREDUCT-RXN: (R)-2-hydroxyglutarate + NAD+ <=> 2-oxoglutarate + NADH + H+
- Rhea 49612: (R)-2-hydroxyglutarate + NAD(+) = 2-oxoglutarate + NADH + H(+)
- SABIO-RK 15201: NADH + H+ + 2-Oxoglutarate = NAD+ + (R)-2-Hydroxyglutarate
- ModelSEED rxn15726 (R08198): NAD + (R)-2-Hydroxyglutarate = NADH + 2-Oxoglutarate + H+
